sephadex
Rattus norvegicus, Comparative Toxicogenomics Database, MeSH C025614

Sephadex results in increased expression of protein:
- Ptgr1, Tnf (PMID 25878373)
- Epx (PMID 10850854)

Sephadex results in increased expression of mRNA:
- Mmp9 (PMID 25878373)

Sephadex results in decreased expression of mRNA:
- Timp3 (PMID 25878373)

Interactions in context:
- Beclomethasone inhibits the reaction [sephadex results in increased expression of EPX protein] (PMID 10850854)
- Budesonide inhibits the reaction [sephadex results in increased expression of EPX protein] (PMID 10850854)
- CDP 840 inhibits the reaction [sephadex results in increased expression of EPX protein] (PMID 10850854)
- Dexamethasone inhibits the reaction [sephadex results in increased expression of EPX protein] (PMID 10850854)
- Fluticasone inhibits the reaction [sephadex results in increased expression of EPX protein] (PMID 10850854)
- piclamilast inhibits the reaction [sephadex results in increased expression of EPX protein] (PMID 10850854)
- Rolipram inhibits the reaction [sephadex results in increased expression of EPX protein] (PMID 10850854)
- Dexamethasone inhibits the reaction [sephadex results in increased expression of MMP9 mRNA] (PMID 25878373)
- Rosiglitazone inhibits the reaction [sephadex results in increased expression of MMP9 mRNA] (PMID 25878373)
- Dexamethasone inhibits the reaction [sephadex results in increased expression of PTGR1 protein] (PMID 25878373)
- Dexamethasone inhibits the reaction [sephadex results in decreased expression of TIMP3 mRNA] (PMID 25878373)
- Dexamethasone inhibits the reaction [sephadex results in increased expression of TNF protein] (PMID 25878373)

Effects on cell and tissue processes:
- sephadex results in increased apoptotic process, in Lung (PMID 11734451)
- IMMLG5521 inhibits the reaction [[sephadex results in increased eosinophil activation involved in immune response] which results in increased positive regulation of eosinophil extravasation], in Lung, Eosinophils (PMID 22771447)
- [sephadex results in increased eosinophil activation involved in immune response] which results in increased positive regulation of eosinophil extravasation, in Lung, Eosinophils (PMID 22771447)
- Dexamethasone inhibits the reaction [sephadex results in increased leukocyte migration involved in inflammatory response], in Lung (PMID 25878373)
- sephadex results in increased leukocyte migration involved in inflammatory response, in Lung (PMID 25878373)
- IMMLG5521 inhibits the reaction [[sephadex results in increased neutrophil activation involved in immune response] which results in increased positive regulation of neutrophil extravasation], in Lung, Neutrophils (PMID 22771447)
- [sephadex results in increased neutrophil activation involved in immune response] which results in increased positive regulation of neutrophil extravasation, in Lung, Neutrophils (PMID 22771447)
